Potassium
Jaculus orientalis, Comparative Toxicogenomics Database, MeSH D011188

Potassium results in decreased activity of protein:
- GPD1 (PMID 11952153)
